MNXR188451: 5 methylthioadenosine phosphorylase

Reaction: S-methyl-5'-thioadenosine + phosphate = 5-(methylsulfanyl)-alpha-D-ribose 1-phosphate + adenine
Mass and charge balanced.
EC numbers: 2.4.2.28 (S-methyl-5'-thioadenosine phosphorylase)

The same reaction in each source database:
- BiGG MTAP (5 methylthioadenosine phosphorylase): Adenine + 5-Methylthio-5-deoxy-D-ribose 1-phosphate = 5-Methylthioadenosine + Phosphate
- KEGG R01402 (S-methyl-5'-thioadenosine:phosphate S-methyl-5-thio-alpha-D-ribosyl-transferase): 5'-Methylthioadenosine + Orthophosphate <=> Adenine + S-Methyl-5-thio-D-ribose 1-phosphate
- MetaCyc 5-METHYLTHIOADENOSINE-PHOSPHORYLASE-RXN: S-methyl-5'-thioadenosine + phosphate => adenine + S-methyl-5-thio-alpha-D-ribose 1-phosphate
- Rhea 11852: S-methyl-5'-thioadenosine + phosphate = 5-(methylsulfanyl)-alpha-D-ribose 1-phosphate + adenine
- SABIO-RK 1594: Phosphate + 5'-Deoxy-5'-(methylthio)adenosine = Adenine + 5-Methylthio-D-ribose 1-phosphate
- ModelSEED rxn01022 (S-methyl-5'-thioadenosine:phosphate S-methyl-5-thio-alpha-D-ribosyl-transferase; 5'-Methylthioadenosine:orthophosphate; 5'-deoxy-5'-methylthioadenosine phosphorylase; 5'-methylthioadenosine nucleosidase; 5'-methylthioadenosine:phosphate methylthio-D-ribosyl-transferase; MTA phosphorylase; MeSAdo phosphorylase; MeSAdo/Ado phosphorylase; R01402; S-methyl-5'-thioadenosine phosphorylase; S-methyl-5-thioadenosine phosphorylase; S-methyl-5-thioadenosine:phosphate S-methyl-5-thio-alpha-D-ribosyl-transferase; methylthio-D-ribosyltransferase; methylthioadenosine nucleoside phosphorylase; methylthioadenosine phosphorylase): Phosphate + 5-Methylthioadenosine = Adenine + methylthioribose-1-phosphate
- VMH MTAP: hydrogenphosphate + 5-Methylthioadenosine => Adenine + 5-Methylthio-5-deoxy-D-ribose 1-phosphate
